Organism: Mus musculus

Receptors in cell-cell communication lists:
1. Sort1 (Sortilin): listed by CellChatDB v2, CellTalkDB, LIANA mouse consensus, NicheNet v1; [this ligand] signalling; secreted signaling; predicted; PMID 29555433, 24163244
2. Tnfrsf1a (Tumor necrosis factor receptor superfamily member 1A): listed by CellTalkDB, ConnectomeDB2025, LIANA mouse consensus, NicheNet v1; predicted; PMID 21393509
3. Tnfrsf1b (Tumor necrosis factor receptor superfamily member 1B): listed by CellTalkDB, ConnectomeDB2025, LIANA mouse consensus, NicheNet v1; predicted; PMID 21393509
4. Cd209a (CD209 antigen-like protein A): listed by LIANA mouse consensus, NicheNet v1; predicted
5. Egfr (Epidermal growth factor receptor): listed by LIANA mouse consensus, NicheNet v1; predicted
6. Ntrk1 (High affinity nerve growth factor receptor): listed by LIANA mouse consensus, NicheNet v1; predicted
7. Cftr (Cystic fibrosis transmembrane conductance regulator): listed by NicheNet v1; predicted

Ligand: Grn
Protein name: Progranulin